Reaction: 2-Aminobenzoyl-KLR (MNXM162274) + FSPQ-N-(2,4-dinitrophenyl)ethylenediamine (MNXM167750) = 2-Aminobenzoyl-KLRFSPQ-N-(2,4-dinitrophenyl)ethylenediamine (MNXM165761) + H2O (WATER)
Not balanced or not checked.
Compounds:
- 2-Aminobenzoyl-KLR (MNXM162274; sabiorkM:25697)
- FSPQ-N-(2,4-dinitrophenyl)ethylenediamine (MNXM167750; sabiorkM:26748)
- 2-Aminobenzoyl-KLRFSPQ-N-(2,4-dinitrophenyl)ethylenediamine (MNXM165761; sabiorkM:26749)
- H2O (WATER; mnx:WATER), H2O, charge 0, SMILES [H]O[H]

The same reaction in each source database:
- SABIO-RK: H2O + 2-Aminobenzoyl-KLRFSPQ-N-(2,4-dinitrophenyl)ethylenediamine = 2-Aminobenzoyl-KLR + FSPQ-N-(2,4-dinitrophenyl)ethylenediamine

Names: cruzipain
EC numbers: 3.4.22.51 (cruzipain)
Source identifiers: SABIO-RK 11612
MetaNetX MNXR130645
